Genistein
Canis lupus familiaris, Comparative Toxicogenomics Database, MeSH D019833

Genistein results in decreased activity of protein:
- CFTR (PMID 15496164)
- DHRS4 (PMID 17827741)

Effects on cell and tissue processes:
- [Diethylstilbestrol co-treated with Genistein] inhibits the reaction [cobaltous chloride results in increased cell population proliferation], in Breast, Cells, Cultured (PMID 28945747)
- [Diethylstilbestrol co-treated with Genistein] results in increased cell population proliferation, in Breast, Cells, Cultured (PMID 28945747)
- Diethylstilbestrol inhibits the reaction [[Genistein co-treated with cobaltous chloride] results in increased cell population proliferation], in Breast, Cells, Cultured (PMID 28945747)
- Diethylstilbestrol inhibits the reaction [Genistein results in increased cell population proliferation], in Breast, Cells, Cultured (PMID 28945747)
- [Genistein co-treated with cobaltous chloride] results in increased cell population proliferation, in Breast, Cells, Cultured (PMID 28945747)
- [Genistein co-treated with Diethylstilbestrol] results in decreased cell population proliferation, in Breast, Tumor Cells, Cultured (PMID 28945747)
- Genistein promotes the reaction [Diethylstilbestrol results in increased cell population proliferation], in Breast, Cells, Cultured (PMID 28945747)
- Genistein results in increased cell population proliferation, in Breast, Cells, Cultured (PMID 28945747)
